Probable ATP-dependent RNA helicase DDX60-like (gene DDX60L, UniProt Q5H9U9, HMDBP11692, locus 4q32.3); also called DEAD box protein 60-like

Organism: Homo sapiens
EC: 3.6.4.13

Associated metabolites
Adenosine triphosphate; Water; ADP; Phosphate

Gene Ontology
Molecular function: ATP-dependent helicase activity; RNA binding; ATP binding